MNXR101149: Lysophosphatidylethanolamine hydrolase (14:0)

Reaction: glycerophosphatidylethanolamine + H(+) + tetradecanoate = 1-tetradecanoyl-sn-glycero-3-phosphoethanolamine + H2O
Mass and charge balanced.
Compounds:
- glycerophosphatidylethanolamine (MNXM1364224; chebi:52330), C5H14NO6P, charge 0, SMILES NCCOP(=O)(O)OCC(O)CO
- H(+) (MNXM1; mnx:PROTON), H, charge 1, SMILES [H+]
- tetradecanoate (MNXM314; chebi:30807), C14H27O2, charge -1, SMILES CCCCCCCCCCCCCC(=O)[O-]
- 1-tetradecanoyl-sn-glycero-3-phosphoethanolamine (MNXM1369092; chebi:84299), C19H40NO7P, charge 0, SMILES CCCCCCCCCCCCCC(=O)OC[C@@H](O)COP(=O)([O-])OCC[NH3+]
- H2O (WATER; mnx:WATER), H2O, charge 0, SMILES [H]O[H]

The same reaction in each source database:
- BiGG LPEH140_sn1_c (Lysophosphatidylethanolamine hydrolase (14:0)): Sn-Glycero-3-phosphoethanolamine + H+ + Tetradecanoate (n-C14:0) = H2O H2O + 1-Acyl-sn-glycero-3-phosphoethanolamine (n-C14:0)
- BiGG LPLIPAL1E140pp (Lysophospholipase L1 (2-acylglycerophosphoethanolamine, n-C14:0) (periplasm)): Sn-Glycero-3-phosphoethanolamine + H+ + Tetradecanoate (n-C14:0) = 1-Acyl-sn-glycero-3-phosphoethanolamine (n-C14:0) + H2O H2O
- VMH LPLIPAL1E140: Water + 1-Acyl-sn-glycero-3-phosphoethanolamine (n-C14:0) => h + tetradecanoate (n-C14:0) + sn-Glycero-3-phosphoethanolamine
